Organism: Homo sapiens

Regulation collected from pathway and interaction resources:
- AR (Androgen receptor) regulates transcription of [this gene product] [HTRIdb; PMID 20610535]

Intercellular roles and location: adhesion, cell surface, extracellular, matrix adhesion, plasma membrane transmembrane, receptor, transmembrane

Target: ADGRF3
Identifier: Q8IZF5
Protein name: Adhesion G protein-coupled receptor F3